Pathway: L-leucine biosynthesis
Organism: Paracoccus denitrificans (strain Pd 1222)

Class: Amino-acid biosynthesis

Sub-pathway: L-leucine from 3-methyl-2-oxobutanoate
Step 2 of 4: 3-isopropylmalate dehydratase large subunit, gene leuC (Pden_2520), UniProt A1B513, EC 4.2.1.33
  (2R,3S)-3-isopropylmalate = (2S)-2-isopropylmalate [RHEA:32287]
  Cofactors: [4Fe-4S] cluster
  Evidence for the pathway: by sequence model
Step 2 of 4: 3-isopropylmalate dehydratase small subunit, gene leuD (Pden_2522), UniProt A1B515, EC 4.2.1.33
  (2R,3S)-3-isopropylmalate = (2S)-2-isopropylmalate [RHEA:32287]
  Function: Catalyzes the isomerization between 2-isopropylmalate and 3-isopropylmalate, via the formation of 2-isopropylmaleate.
  Evidence for the pathway: by sequence model
